Organism: Xenopus laevis (African clawed frog)

Member: 3-hydroxyisobutyryl-CoA hydrolase, mitochondrial, gene hibch, UniProt A2VDC2, EC 3.1.2.4
  3-hydroxy-2-methylpropanoyl-CoA + H2O = 3-hydroxy-2-methylpropanoate + CoA + H(+) [RHEA:20888]
  Location: Mitochondrion
  Function: Hydrolyzes 3-hydroxyisobutyryl-CoA (HIBYL-CoA), a saline catabolite. Has high activity toward isobutyryl-CoA. Could be an isobutyryl-CoA dehydrogenase that functions in valine catabolism. Also hydrolyzes 3-hydroxypropanoyl-CoA (By similarity).

Pathway: L-valine degradation (amino-acid degradation) in Xenopus laevis (African clawed frog).
